Causal activity model. Organism: Saccharomyces cerevisiae S288C.

Other statements:
- FSH3 (located in peroxisome) [direct assay: PMID 36164978]

Gene products: FSH3

Model: enabled by FSH3 Scer